EMC10 (SGD:S000002463)
GO-CAM causal activity model. Organism: Saccharomyces cerevisiae S288C.

Other statements:
- EMC10 (located in endoplasmic reticulum) [PMID 26928762]